mmu-miR-205-5p
Mus musculus, miRTarBase

Content: experimentally tested microRNA to target interactions; genes are those of the organism named

Repressed targets with strong evidence (4):
- Ddit3 (DNA-damage inducible transcript 3): ChIP, Luciferase reporter assay, Western blot; PMID 26170952
- Gsk3b (glycogen synthase kinase 3 beta): In situ hybridization, Luciferase reporter assay; PMID 24563321
- Lrrk2 (leucine-rich repeat kinase 2): Luciferase reporter assay, qRT-PCR, Western blot (site GUCUGAGGCCACCUUACUUCCU); PMID 23125283
- Pten (phosphatase and tensin homolog): Luciferase reporter assay, qRT-PCR, Western blot (site GUUUGGUGAAAACUUGAAUAUAAAGGU, CAGGCUUCUGAGGGC); PMID 20103531

Weak evidence from HITS-CLIP, PMID 19536157 (2):
- Clasp1 (CLIP associating protein 1)
- Mylip (myosin regulatory light chain interacting protein)

Weak evidence from HITS-CLIP, PMID 21258322 (7):
- Gas2l3 (growth arrest-specific 2 like 3)
- Zfp994 (zinc finger protein 994)
- Nfib (nuclear factor I/B)
- Eif2ak2 (eukaryotic translation initiation factor 2-alpha kinase 2)
- Tmem132b (transmembrane protein 132B)
- Ptprn2 (protein tyrosine phosphatase receptor type N polypeptide 2)
- Fgf5 (fibroblast growth factor 5)

Weak evidence from HITS-CLIP, PMID 23142080 (3):
- Gpr35 (G protein-coupled receptor 35)
- Or10ad1 (olfactory receptor family 10 subfamily AD member 1)
- Cacnb4 (calcium channel, voltage-dependent, beta 4 subunit)

Weak evidence from HITS-CLIP, PMID 25083871 (7):
- Bcl6 (B cell leukemia/lymphoma 6)
- Decr2 (2-4-dienoyl-Coenzyme A reductase 2, peroxisomal)
- Gramd1c (GRAM domain containing 1C)
- Il1r1 (interleukin 1 receptor, type I)
- Slc35a1 (solute carrier family 35 (CMP-sialic acid transporter), member 1)
- Yme1l1 (YME1-like 1 (S. cerevisiae))
- Rbm47 (RNA binding motif protein 47)
